Pathway figure: The p53-like Protein CEP-1 Is Required for Meiotic Fidelity in C. elegans
Paper: The p53-like Protein CEP-1 Is Required for Meiotic Fidelity in C. elegans. Abigail-Rachele F. Mateo, et al. Curr Biol. ;26(9):1148-1158. PMC5215890, F6
Text mining of the figure suggests these Homo sapiens genes: HUS1, SPO11, SP5, SP4, SP3, SP6, SP9, SP7, SP2, SP1, SP8

Caption: Schematic highlighting the regulatory node consisting of HIM-5 and CEP-1, which regulates SPO-11-dependent break formation and ensures fidelity of repair by suppressing the error-prone NHEJ pathway. The dashed lines represent novel roles described in this study.
